Reaction: malonyl-CoA (MNXM1106093) + Anthocyanidin-3-O-D-glucoside (MNXM738238) = Anthocyanidin 3-O-(6-O-malonyl-beta-D-glucoside) (MNXM726482) + CoA (MNXM727276)
Not balanced or not checked.
Compounds:
- malonyl-CoA (MNXM1106093; chebi:57384), C24H33N7O19P3S, charge -5, SMILES CC(C)(COP(=O)([O-])OP(=O)([O-])OC[C@H]1O[C@@H](N2C=NC3=C2N=CN=C3N)[C@H](O)[C@@H]1OP(=O)([O-])[O-])[C@@H](O)C(=O)NCCC(=O)NCCSC(=O)CC(=O)[O-]
- Anthocyanidin-3-O-D-glucoside (MNXM738238; seedM:cpd12430), C21H18O10*2, charge 0, SMILES [*]C1=CC(C2=C(O[C@@H]3O[C@H](CO)[C@@H](O)[C@H](O)[C@H]3O)C=C3C(=O)C=C(O)C=C3O2)=CC([*])=C1O
- Anthocyanidin 3-O-(6-O-malonyl-beta-D-glucoside) (MNXM726482; keggC:C15540), C24H22O13*, charge 1, SMILES [*]C1=C(O)C=CC(C2=[O+]C3=CC(O)=CC(O)=C3C=C2O[C@@H]2O[C@H](COC(=O)CC(=O)O)[C@@H](O)[C@H](O)[C@H]2O)=C1
- CoA (MNXM727276; chebi:57287), C21H32N7O16P3S, charge -4, SMILES CC(C)(COP(=O)([O-])OP(=O)([O-])OC[C@H]1O[C@@H](N2C=NC3=C2N=CN=C3N)[C@H](O)[C@@H]1OP(=O)([O-])[O-])[C@@H](O)C(=O)NCCC(=O)NCCS

The same reaction in each source database:
- ModelSEED: H+ + Malonyl-CoA + Anthocyanidin-3-O-D-glucoside = CoA + Anthocyanidin 3-O-(6-O-malonyl-beta-D-glucoside)

Names: malonyl-CoA:anthocyanidin-3-O-beta-D-glucoside 6''-O-malonyltransferase; 6''-O-malonyltransferase; R07255; malonyl-CoA:anthocyanidin-3-O-beta-D-glucoside; anthocyanin 6''-O-malonyltransferase
EC numbers: 2.3.1.171 (anthocyanin 6''-O-malonyltransferase)
Source identifiers: ModelSEED rxn07220
MetaNetX MNXR149837
